Regulon: ydeO regulon
Species: Escherichia coli K-12 MG1655
Database: CoryneRegNet 7
Regulator gene: b1499, DNA-binding transcriptional dual regulator YdeO

Activated targets (18):
Operon starting at b3506
  - slp (b3506), starvation lipoprotein: site ATATCACCTCAGAATCAGATGAAAA, experimental (RegulonDB)
  - dctR (b3507), putative DNA-binding transcriptional regulator DctR: experimental (RegulonDB)
Operon starting at b0972
  - hyaC (b0974), hydrogenase 1 cytochrome b subunit: experimental (RegulonDB)
  - hyaB (b0973), hydrogenase 1 large subunit: experimental (RegulonDB)
  - hyaA (b0972), hydrogenase 1 small subunit: site ATTTTTATCGCTAAAAGATAAAT, experimental (RegulonDB)
  - hyaD (b0975), putative hydrogenase 1 maturation protease HyaD: experimental (RegulonDB)
  - hyaE (b0976), putative HyaA chaperone: experimental (RegulonDB)
  - hyaF (b0977), protein HyaF: experimental (RegulonDB)
Operon starting at b3512
  - mdtF (b3514), multidrug efflux pump RND permease MdtF: experimental (RegulonDB)
  - gadE (b3512), DNA-binding transcriptional activator GadE: experimental (RegulonDB)
  - mdtE (b3513), multidrug efflux pump membrane fusion protein MdtE: experimental (RegulonDB)
Operon starting at b0978
  - appX (b4592), cytochrome bd-II accessory subunit AppX: experimental (RegulonDB)
  - appB (b0979), cytochrome bd-II subunit 2: experimental (RegulonDB)
  - appC (b0978), cytochrome bd-II subunit 1: site GTTTCAGGATAAAGAGGGAGAT, experimental (RegulonDB)
  - appA (b0980), periplasmic phosphoanhydride phosphatase/multiple inositol-polyphosphate phosphatase: experimental (RegulonDB)
Operon starting at b3922
  - uspD (b3923), universal stress protein D: experimental (RegulonDB)
  - yiiS (b3922), DUF406 domain-containing protein YiiS: site ATTTCCACGATGCAAATGACAATACCCGGAAAA, experimental (RegulonDB)
Operon starting at b3517
  - gadW (b3515), DNA-binding transcriptional dual regulator GadW: site ATTTCAGTATACTAATGAAAT, experimental (RegulonDB)

Repressed targets (2):
Operon starting at b1500
  - ydeO (b1499), DNA-binding transcriptional dual regulator YdeO: experimental (RegulonDB)
  - safA (b1500), two-component system connector SafA: experimental (RegulonDB)
